# MSH2-MSH6-PMS1-MLH1 complex

Organism: Homo sapiens

## Subunits
DNA mismatch repair protein Mlh1 (MLH1, UniProt P40692). Heterodimerizes with PMS2 to form MutL alpha, a component of the post-replicative DNA mismatch repair system (MMR). DNA repair is initiated by MutS alpha (MSH2-MSH6) or MutS beta (MSH2-MSH6) binding to a dsDNA mismatch, then MutL alpha is recruited to the heteroduplex. Assembly of the MutL-MutS-heteroduplex ternary complex in presence of RFC and PCNA is sufficient to activate endonuclease activity of PMS2. It introduces single-strand breaks near the mismatch and thus generates new entry points for the exonuclease EXO1 to degrade the strand containing the mismatch. DNA methylation would prevent cleavage and therefore assure that only the newly mutated DNA strand is going to be corrected. MutL alpha (MLH1-PMS2) interacts physically with the clamp loader subunits of DNA polymerase III, suggesting that it may play a role to recruit the DNA polymerase III to the site of the MMR. Also implicated in DNA damage signaling, a process which induces cell cycle arrest and can lead to apoptosis in case of major DNA damages. Heterodimerizes with MLH3 to form MutL gamma which plays a role in meiosis.
DNA mismatch repair protein Msh2 (MSH2, UniProt P43246). Component of the post-replicative DNA mismatch repair system (MMR). Forms two different heterodimers: MutS alpha (MSH2-MSH6 heterodimer) and MutS beta (MSH2-MSH3 heterodimer) which binds to DNA mismatches thereby initiating DNA repair. When bound, heterodimers bend the DNA helix and shields approximately 20 base pairs. MutS alpha recognizes single base mismatches and dinucleotide insertion-deletion loops (IDL) in the DNA. MutS beta recognizes larger insertion-deletion loops up to 13 nucleotides long. After mismatch binding, MutS alpha or beta forms a ternary complex with the MutL alpha heterodimer, which is thought to be responsible for directing the downstream MMR events, including strand discrimination, excision, and resynthesis. ATP binding and hydrolysis play a pivotal role in mismatch repair functions. The ATPase activity associated with MutS alpha regulates binding similar to a molecular switch: mismatched DNA provokes ADP-->ATP exchange, resulting in a discernible conformational transition that converts MutS alpha into a sliding clamp capable of hydrolysis-independent diffusion along the DNA backbone. This transition is crucial for mismatch repair. MutS alpha may also play a role in DNA homologous recombination repair. In melanocytes may modulate both UV-B-induced cell cycle regulation and apoptosis.
DNA mismatch repair protein Msh6 (MSH6, UniProt P52701). Component of the post-replicative DNA mismatch repair system (MMR). Heterodimerizes with MSH2 to form MutS alpha, which binds to DNA mismatches thereby initiating DNA repair. When bound, MutS alpha bends the DNA helix and shields approximately 20 base pairs, and recognizes single base mismatches and dinucleotide insertion-deletion loops (IDL) in the DNA. After mismatch binding, forms a ternary complex with the MutL alpha heterodimer, which is thought to be responsible for directing the downstream MMR events, including strand discrimination, excision, and resynthesis. ATP binding and hydrolysis play a pivotal role in mismatch repair functions. The ATPase activity associated with MutS alpha regulates binding similar to a molecular switch: mismatched DNA provokes ADP-->ATP exchange, resulting in a discernible conformational transition that converts MutS alpha into a sliding clamp capable of hydrolysis-independent diffusion along the DNA backbone. This transition is crucial for mismatch repair. MutS alpha may also play a role in DNA homologous recombination repair. Recruited on chromatin in G1 and early S phase via its PWWP domain that specifically binds trimethylated 'Lys-36' of histone H3 (H3K36me3): early recruitment to chromatin to be replicated allowing a quick identification of mismatch repair to initiate the DNA mismatch repair reaction.
PMS1 protein homolog 1 (PMS1, UniProt P54277). Probably involved in the repair of mismatches in DNA.